# Sonedenoson (USAN)
KEGG drug D09003

## Properties
* Formula: C18H20ClN5O5
* Exact mass: 421.1153
* Mol weight: 421.83

## Efficacy
* Wound healing, Adenosine A2a receptor agonist

## Targets
* ADORA2A

## Pathways of the targets
* Calcium signaling pathway (hsa04020)
* Neuroactive ligand-receptor interaction (hsa04080)
* Vascular smooth muscle contraction (hsa04270)

## Classification
* Target-based classification of drugs > G Protein-coupled receptors > Rhodopsin family > Adenosine > ADORA2A

## Comment
* Adenosine derivative

## Cross-references
* CAS: 131865-88-8
* PubChem: 96025686
* LigandBox: D09003
